Organism: Homo sapiens
Source: DIANA-TarBase

Experimentally supported targets (138):
ALDH18A1, ALDH3A2, ANKIB1, ANP32A, APPBP2, ARFGEF1, ARFGEF3, ARHGAP5, ARPC3, ARPP19, ARRDC3, BAG4, BCAS1, BCL2, BRD1, BTBD3, BTBD8, C1orf174, CACNA2D1, CAMK1D, CAMTA1, CCND1, CCND2, CCR7, CD164,
CD2AP, CDC27, CEP162, CEP350, CHD2, CNOT1, COG3, COL3A1, COP1, COPA, CROT, CYB561, DAAM1, DSG2, DST, EIF2AK3, ELAPOR1, ELL2, EPAS1, EXOC8, FAM120C, FRMD4A, GAD2, GAN, GIT2,
GMEB2, GOLGA8B, GPATCH8, GPX7, HUWE1, IAPP, IGF1R, IL21R, IQGAP1, ISL1, ITGB8, LRP10, MAPRE2, MARCKS, MAT2A, MBNL2, MCOLN2, MORC4, MPHOSPH8, MRPS9, MRS2, MTURN, MTX3, NAMPT, NAMPTP1,
NCALD, NCOA2, NFKB1, NUMB, NUP50, OTUD6B, PAN2, PANK3, PCBP1, PDHX, PDK4, PDSS2, PFN1, PLPBP, PLPP1, PLXNA1, POMGNT1, PPM1K, PRELID1, PRKAA2, PRKACB, PTGS2, QARS1, RAB3C, RAPGEF2,
RBBP6, RBM12, RCAN2, RMND5A, RNF111, RRAGA, SEC62, SELENOI, SGK3, SLC30A1, SLC5A3, SLC7A2, SMAD7, SMARCA2, SMIM15, SNX27, SRA1, SRP54, TAB2, TBC1D9, TBL1XR1, TMEM184C, TMEM245, TMSB10, TOPBP1,
TRIM71, TRIO, TSPAN14, TTC39B, TUBA1B, UBP1, USP9Y, VWDE, YARS1, ZC3H13, ZMYND11, ZNF280D, ZNF33A

microRNA: hsa-miR-182-5p
